Pathway figure: MiR-497-5p regulating osteo/odontogenic differentiation of SCAP
Paper: MiR-497-5p Regulates Osteo/Odontogenic Differentiation of Stem Cells From Apical Papilla via the Smad Signaling Pathway by Targeting Smurf2. Junqing Liu, et al. Front Genet. 2020;11:582366. PMC7662069, F8
Possible Homo sapiens genes, matched automatically to the figure's text: SMURF2, SMAD2, SMAD3, SMAD4

Caption: Schematic illustration of miR-497-5p regulating osteo/odontogenic differentiation of SCAP. miR-497-5p suppresses Smurf2 expression, resulting in upregulating Smad signaling pathway, thereby promoting osteo/odontogenic differentiation.
